Ligand: 2-methyl-5-HT
Type: synthetic organic

Targets:
- 5-HT1B receptor [HTR1B] (agonist, full agonist; pKi 6.1; human; PMID 1565658)
- 5-HT1D receptor [HTR1D] (agonist, full agonist; pKi 5.7-6.2; human; PMID 1565658, 8967979)
- 5-ht1e receptor [HTR1E] (agonist, full agonist; pKi 6.1; human; PMID 8380639)
- 5-HT1F receptor [HTR1F] (agonist, full agonist; pKi 6.4; human; PMID 8380639)
- 5-HT2B receptor [Htr2b] (agonist, full agonist; pKi 6.6; rat; PMID 8450835)
- 5-HT3A [HTR3A] (agonist, selective; pEC50 5.5-5.6; human; PMID 9950429, 8848005, 7565620, 9463477)
- 5-HT3A [HTR3A] (agonist; pKi 6.0-6.7; human; PMID 7565620, 9463477, 8818349, 11104834)
- 5-HT3AB [HTR3A|HTR3B] (agonist; pEC50 4.9; human; PMID 9950429)
- 5-HT6 receptor [Htr6] (agonist, full agonist; pKi 6.2-7.3; rat; PMID 9225298)